Receptor: Grm3
Organism: Mus musculus
Protein name: Metabotropic glutamate receptor 3

Ligands in cell-cell communication lists:
- Calm1 (Calmodulin-1): listed by Cain 2020, OmniPath ligrecextra; PMID 32196115, 15494036
- Agt (Angiotensinogen): listed by NicheNet v1; predicted
- Apln (Apelin): listed by NicheNet v1; predicted
- Ccl19 (C-C motif chemokine 19): listed by NicheNet v1; predicted
- Ccl20 (C-C motif chemokine 20): listed by NicheNet v1; predicted
- Ccl21a (C-C motif chemokine 21a): listed by NicheNet v1; predicted
- Ccl25 (C-C motif chemokine 25): listed by NicheNet v1; predicted
- Ccl28 (C-C motif chemokine 28): listed by NicheNet v1; predicted
- Ccl5 (C-C motif chemokine 5): listed by NicheNet v1; predicted
- Cort (Cortistatin): listed by NicheNet v1; predicted
- Cxcl1 (Growth-regulated alpha protein): listed by NicheNet v1; predicted
- Cxcl10 (C-X-C motif chemokine 10): listed by NicheNet v1; predicted
- Cxcl11 (C-X-C motif chemokine 11): listed by NicheNet v1; predicted
- Cxcl12 (Stromal cell-derived factor 1): listed by NicheNet v1; predicted
- Cxcl13 (C-X-C motif chemokine 13): listed by NicheNet v1; predicted
- Cxcl16 (C-X-C motif chemokine 16): listed by NicheNet v1; predicted
- Cxcl2 (C-X-C motif chemokine 2): listed by NicheNet v1; predicted
- Cxcl5 (C-X-C motif chemokine 5): listed by NicheNet v1; predicted
- Cxcl9 (C-X-C motif chemokine 9): listed by NicheNet v1; predicted
- Gal (Galanin peptides): listed by NicheNet v1; predicted
- Glu (made or released through Gls+Slc17a6+Slc17a7+Slc17a8): listed by NeuronChatDB; Neurotransmitter
- Gm13306: listed by NicheNet v1; predicted
- Hc: listed by NicheNet v1; predicted
- Insl5 (Insulin-like peptide INSL5): listed by NicheNet v1; predicted
- L-Glutamic acid: listed by MEBOCOST; metabolite receptor; PMID 32839935
- Npy (Pro-neuropeptide Y): listed by NicheNet v1; predicted
- Pdyn (Proenkephalin-B): listed by NicheNet v1; predicted
- Penk (Proenkephalin-A): listed by NicheNet v1; predicted
- Pf4 (Platelet factor 4): listed by NicheNet v1; predicted
- Pmch (Pro-MCH): listed by NicheNet v1; predicted
- Pnoc (Prepronociceptin): listed by NicheNet v1; predicted
- Pomc (Pro-opiomelanocortin): listed by NicheNet v1; predicted
- Ppbp: listed by NicheNet v1; predicted
- Ppy (Pancreatic polypeptide prohormone): listed by NicheNet v1; predicted
- Pyy (Peptide YY): listed by NicheNet v1; predicted
- Rln3 (Relaxin-3): listed by NicheNet v1; predicted
- Saa1 (Serum amyloid A-1 protein): listed by NicheNet v1; predicted
- Slc17a6+Gls: listed by CellChatDB v2; Glutamate signalling; non-protein signaling; PMID 24155668, 14612154
- Slc17a6+Gls2: listed by CellChatDB v2; Glutamate signalling; non-protein signaling; PMID 24155668, 14612154
- Slc17a7+Gls: listed by CellChatDB v2; Glutamate signalling; non-protein signaling; PMID 24155668, 14612154
- Slc17a7+Gls2: listed by CellChatDB v2; Glutamate signalling; non-protein signaling; PMID 24155668, 14612154
- Slc17a8+Gls: listed by CellChatDB v2; Glutamate signalling; non-protein signaling; PMID 24155668, 14612154
- Slc17a8+Gls2: listed by CellChatDB v2; Glutamate signalling; non-protein signaling; PMID 24155668, 14612154
- Slc1a1+Gls: listed by CellChatDB v2; Glutamate signalling; non-protein signaling; PMID 24155668, 14612154
- Slc1a1+Gls2: listed by CellChatDB v2; Glutamate signalling; non-protein signaling; PMID 24155668, 14612154
- Slc1a2+Gls: listed by CellChatDB v2; Glutamate signalling; non-protein signaling; PMID 24155668, 14612154
- Slc1a2+Gls2: listed by CellChatDB v2; Glutamate signalling; non-protein signaling; PMID 24155668, 14612154
- Slc1a3+Gls: listed by CellChatDB v2; Glutamate signalling; non-protein signaling; PMID 24155668, 14612154
- Slc1a3+Gls2: listed by CellChatDB v2; Glutamate signalling; non-protein signaling; PMID 24155668, 14612154
- Slc1a6+Gls: listed by CellChatDB v2; Glutamate signalling; non-protein signaling; PMID 24155668, 14612154
- Slc1a6+Gls2: listed by CellChatDB v2; Glutamate signalling; non-protein signaling; PMID 24155668, 14612154
- Slc1a7+Gls: listed by CellChatDB v2; Glutamate signalling; non-protein signaling; PMID 24155668, 14612154
- Slc1a7+Gls2: listed by CellChatDB v2; Glutamate signalling; non-protein signaling; PMID 24155668, 14612154
- Sst (Somatostatin): listed by NicheNet v1; predicted